Kinetic measurements of one enzymatic reaction
Treponema pallidum: beta-lactamase (EC 3.5.2.6), TP_0574 (P29723). Source: A novel beta-lactamase activity from a penicillin-binding protein of Treponema pallidum and why syphilis is still treatable with penicillin (PMID 14747460).
  - forward direction; rate law Michaelis-Menten; recombinant; pH 7.4, 22 °C; concentration(unknown compound) 2e-08 M, kcat/Km(Bocillin FL) 7.2e-05 ± 7e-06 M^-1 s^-1, concentration(Bocillin FL) 2e-06 to 5e-05 M, kcat 5 ± 0.2 s^-1, Km(Bocillin FL) 6.9e-06 ± 7e-07 M

Reaction: H2O + Bocillin FL <-> Substituted beta-amino acid (SABIO-RK)
MetaNetX Reaction: MNXR132807